MNXR169825: reaction in the MetaNetX namespace

Reaction: 2 oxidized [2Fe-2S]-[ferredoxin] (MNXM1089881) + N-(2,6-diethylphenyl)-2-chloroacetamide (MNXM128427) + methyl formate (MNXM149108) + H2O (WATER) = 2 reduced [2Fe-2S]-[ferredoxin] (MNXM1089882) + alachlor (MNXM40499) + O2 (MNXM735438)
Not balanced or not checked.
Compounds:
- oxidized [2Fe-2S]-[ferredoxin] (MNXM1089881; rheaG:10000)
- N-(2,6-diethylphenyl)-2-chloroacetamide (MNXM128427; chebi:136492), C12H16ClNO, charge 0, SMILES CCC1=CC=CC(CC)=C1NC(=O)CCl
- methyl formate (MNXM149108; chebi:77699), C2H4O2, charge 0, SMILES COC=O
- H2O (WATER; mnx:WATER), H2O, charge 0, SMILES [H]O[H]
- reduced [2Fe-2S]-[ferredoxin] (MNXM1089882; rheaG:10001)
- alachlor (MNXM40499; chebi:2533), C14H20ClNO2, charge 0, SMILES CCC1=CC=CC(CC)=C1N(COC)C(=O)CCl
- O2 (MNXM735438; chebi:15379), O2, charge 0, SMILES O=O

The same reaction in each source database:
- Rhea 52208: alachlor + 2 reduced [2Fe-2S]-[ferredoxin] + O2 + 2 H(+) = methyl formate + N-(2,6-diethylphenyl)-2-chloroacetamide + 2 oxidized [2Fe-2S]-[ferredoxin] + H2O
